12,18-didecarboxysiroheme (cpd38044) in ModelSEED biochemistry

formula C40H38FeN4O12, charge -6; SMILES CC1=C(CCC(=O)[O-])C2=Cc3c(CCC(=O)[O-])c(C)c4[n]3[Fe-2]35[N]6C(=CC1=[N+]23)[C@@H](CCC(=O)[O-])[C@](C)(CC(=O)[O-])C6=CC1=[N+]5C(=C4)[C@@](C)(CC(=O)[O-])[C@@H]1CCC(=O)[O-]; InChIKey ULMUKGURVBKYRK-ROIUPZQWSA-H

ChEBI 140497

Formed in:
- 2 H+ + Siroheme <=> 2 CO2 + 12,18-didecarboxysiroheme (rxn49256)
Consumed in:
- 2 S-Adenosyl-L-methionine + 2 H+ + 2 Donor-H2 + 12,18-didecarboxysiroheme <=> 2 Acetate + 2 L-Methionine + 2 5'-Deoxyadenosine + 2 Sulfur-Acceptors + Fe-coproporphyrin III (rxn50652)